# G protein-coupled receptor 45
KEGG ortholog K08409
Symbol: GPR45

Functional classification:
  KEGG Orthology (KO) > Brite Hierarchies > Protein families: signaling and cellular processes > G protein-coupled receptors
  G protein-coupled receptors > Rhodopsin family > Others > Orphan GPCRs / unclassified GPCRs

Genes in model organisms:
  Homo sapiens (human): GPR45
  Mus musculus (house mouse): Gpr45
  Rattus norvegicus (rat): Gpr45
  Danio rerio (zebrafish): gpr45

References:
  Marchese A et al. Discovery of three novel orphan G-protein-coupled receptors. Genomics 56:12-21 (1999) doi:10.1006/geno.1998.5655
